SBML model, repository matthiaskoenig/sbmlutils: ca_bifurcation_xpp_TH.ode

XPP model
This model was converted from XPP ode format to SBML using sbmlutils-0.1.5a6.
# XPP code to recreate bifurcation diagrams # Copyright: Marsa Taheri and Gregory Handy, 2016
# ODEs c' = (j_ip3r(c)-j_serca(c)+j_leak(c)+(j_in-j_out-j_pmca+j_soc(c,c_t))*delta) c_t' = ((j_in-j_out-j_pmca+j_soc(c,c_t))*delta) h'=((h_inf(c)-h)/tau_h(c))
aux ca_er=(c_t-c)*gamma
# Terms on ER m_inf = ip/(ip+d_1) n_inf(c) = c/(c+d_5) h_inf(c) = q_2/(q_2+c)
q_2 = d_2 *(ip+d_1)/(ip+d_3) tau_h(c) = 1/(a_2*(q_2+c))
j_ip3r(c) = v_ip3r*m_inf^3*n_inf(c)^3*h^3*((c_t-c)*gamma-c)
j_leak(c) = v_leak*((c_t-c)*gamma-c)
j_serca(c) = v_serca*c^1.75/(c^1.75+k_serca^1.75)
# Terms on plasma membrane j_in = v_in j_out = k_out*c
j_pmca=v_pmca*c^2/(k_pmca^2 + c^2)
j_soc(c,c_t) = v_soc*k_soc^4/(k_soc^4+((c_t-c)*gamma)^4)
# Initial Conditions init c=0.0865415,h=0.6255124 init c_t=36.49084
param ip=0
param gamma=5.4054
# Leak for ER param v_leak=0.002
# Leak across plasma membrane param v_in=0.05, k_out=1.2
# IP3R Parameters param v_ip3r=0.222 param d_1=.13,d_2=1.049,d_3=.9434,d_5=.08234 param a_2=0.04
# PMCA Terms param v_pmca=10,k_pmca=2.5
# SOC Terms param v_soc=1.57,k_soc=90
# SERCA Terms param v_serca=0.9, k_serca=0.1
# Sneyd Parameter param delta=0.2
@ ylo=0,ds=0.005,dsmin=0.001,dsmax=0.01,nmax=700,npr=700 @ autoymin=0,autoymax=.708,parmax=100,autoxmin=0,autoxmax=.5 @ total=1000,xhi=100,ylo=0,yhi=1.5,nmesh=100
@ bounds=1000
done
This file has been produced by sbmlutils.
Copyright © 2017 Matthias Koenig
Redistribution and use of any part of this model, with or without modification, are permitted provided that the following conditions are met:
Redistributions of this SBML file must retain the above copyright notice, this list of conditions and the following disclaimer.
Redistributions in a different form must reproduce the above copyright notice, this list of conditions and the following disclaimer in the documentation and/or other materials provided with the distribution.


Rules and equations
- d(c)/dt = j_ip3r(c) - j_serca(c) + j_leak(c) + (j_in - j_out - j_pmca + j_soc(c, c_t)) * delta
- d(c_t)/dt = (j_in - j_out - j_pmca + j_soc(c, c_t)) * delta
- d(h)/dt = (h_inf(c) - h) / tau_h(c)
- ca_er = (c_t - c) * gamma
- m_inf = ip / (ip + d_1)
- (variable not named in the file) = c / (c + d_5)
- (variable not named in the file) = q_2 / (q_2 + c)
- q_2 = d_2 * (ip + d_1) / (ip + d_3)
- (variable not named in the file) = 1 / (a_2 * (q_2 + c))
- (variable not named in the file) = v_ip3r * m_inf^3 * n_inf(c)^3 * h^3 * ((c_t - c) * gamma - c)
- (variable not named in the file) = v_leak * ((c_t - c) * gamma - c)
- (variable not named in the file) = v_serca * c^1.75 / (c^1.75 + k_serca^1.75)
- j_in = v_in
- j_out = k_out * c
- j_pmca = v_pmca * c^2 / (k_pmca^2 + c^2)
- (variable not named in the file) = v_soc * k_soc^4 / (k_soc^4 + ((c_t - c) * gamma)^4)

Functions
- max(x, y) = {x if x > y; otherwise y}
- min(x, y) = {x if x < y; otherwise y}
- heav(x) = {0 if x < 0; 0.5 if x = 0; 1 if x > 0}

Parameters
c = 0.0865415; h = 0.625512; c_t = 36.4908; ip = 0; gamma = 5.4054; v_leak = 0.002; v_in = 0.05; k_out = 1.2; v_ip3r = 0.222; d_1 = 0.13; d_2 = 1.049; d_3 = 0.9434
d_5 = 0.08234; a_2 = 0.04; v_pmca = 10; k_pmca = 2.5; v_soc = 1.57; k_soc = 90; v_serca = 0.9; k_serca = 0.1; delta = 0.2